IVY1 (SGD:S000002637)
GO-CAM causal activity model. Organism: Saccharomyces cerevisiae S288C.

Annotated activities:
- IVY1 acts in vacuole fusion, non-autophagic [physical interaction: PMID 12553664]
- IVY1 has phospholipid binding [direct assay: PMID 12553664]
Other statements:
- IVY1 (located in fungal-type vacuole membrane) [direct assay: PMID 12553664]